Curated chemical-gene interactions, Comparative Toxicogenomics Database
Organism: Mus musculus

Interactions in context:
- the compound binds to and results in decreased activity of ADORA1 protein (PMID 18727925, 22164264)
- [the compound binds to and results in decreased activity of ADORA1 protein] which results in decreased susceptibility to Oxygen deficiency (PMID 23437309)
- [the compound binds to and results in decreased activity of ADORA1 protein] which results in increased susceptibility to cobaltous chloride (PMID 18727925)
- the compound inhibits the reaction [2-chloro-N(6)cyclopentyladenosine results in increased expression of NOS2 protein] (PMID 10952960)

Compound: 1,3-dipropyl-8-cyclopentylxanthine (MeSH C051360)
